jasmonoyl-CoA (cpd22988) in ModelSEED biochemistry

formula C33H48N7O18P3S, charge -4, mass 959.0; SMILES CC/C=C\C[C@@H]1C(=O)CC[C@@H]1CC(=O)SCCNC(=O)CCNC(=O)[C@H](O)C(C)(C)COP(=O)([O-])OP(=O)([O-])OC[C@H]1O[C@@H](n2cnc3c(N)ncnc32)[C@H](O)[C@@H]1OP(=O)([O-])[O-]; InChIKey WQKKCPPNDKSAIU-CBGYDUJUSA-J

Synonyms: (+)-7-epi-jasmonoyl-CoA; (+)-7-iso-jasmonoyl-CoA

MetaCyc CPD-11529

Formed in:
- CoA + OPC4-3-ketoacyl-CoA <=> Acetyl-CoA + jasmonoyl-CoA (rxn21064, EC 2.3.1.16)
Consumed in:
- H2O + jasmonoyl-CoA => CoA + H+ + (+)-7-Isojasmonic acid (rxn21073, EC 3.1.2.20)